Pathway: adenosylcobalamin biosynthesis
Organism: Rippkaea orientalis (strain PCC 8801 / RF-1) (Cyanothece sp. (strain PCC 8801))

Class: Cofactor biosynthesis

Member: Cobyric acid synthase, gene cobQ (PCC8801_1628), UniProt B7JVZ0
  Function: Catalyzes amidations at positions B, D, E, and G on adenosylcobyrinic A,C-diamide. NH(2) groups are provided by glutamine, and one molecule of ATP is hydrogenolyzed for each amidation.
  Evidence for the pathway: by sequence model
